Zfp704 (MGI:MGI:2180715)
GO-CAM causal activity model. Organism: Mus musculus.

Annotated activities:
- Zfp704 has cis-regulatory region sequence-specific DNA binding [direct assay: PMID 17693064]
- Zfp704 acts causally upstream of or within regulation of transcription by RNA polymerase II [direct assay: PMID 17693064]
Other statements:
- Zfp704 (located in nucleus) [direct assay: PMID 17693064]